Reaction catalysed:
- (1S,3R,5S)-sabinol + NAD(+) = (1S,5S)-sabinone + NADH + H(+)
Rhea reactions: (1S,3R,5S)-sabinol + NAD(+) = (1S,5S)-sabinone + NADH + H(+) (RHEA:18329)

This is EC 1.1.1.228, (+)-sabinol dehydrogenase.
Class: Oxidoreductases (EC 1.-.-.-) > Acting on the CH-OH group of donors (EC 1.1.-.-) > With NAD(+) or NADP(+) as acceptor (EC 1.1.1.-)
Comments:
- NADP(+) can also act, more slowly.
- Involved in the biosynthesis of (+)-3-thujone and (-)-3-isothujone.
- Formerly EC 1.1.1.182.
